NRAS mutant melanoma: an overview for the clinician for melanoma management
PMC6097550

Candidate Homo sapiens genes, from OCR of the figure and alias matching: NRAS, CDK6, CDK4
